Nitric oxide biosynthetic process 1 (Mouse)
Organism: Mus musculus
Type: Gene Ontology causal activity model

Activities in causal order:
1. sepiapterin reductase (NADP+) activity, enabled by Spr [direct assay, mutant phenotype: PMID 19429835, PMID 9405351]
   hydron + sepiapterin + NADPH(4-) => D-erythro-7,8-dihydrobiopterin + NADP(3-)
   occurs in: cytosol [PMID 23640889]
   part of: negative regulation of nitric oxide-cGMP mediated signal transduction [PMID 19429835]
   is causally upstream of, positive effect (+) step 14 (Nos3 superoxide-generating NAD(P)H oxidase activity) [direct assay: PMID 18192221]

2. dimethylargininase activity, enabled by Ddah1 [mutant phenotype, sequence orthology: PMID 14638548, PMID 19917889]
   water + N(omega),N'(omega)-dimethyl-L-arginine => dimethylamine + L-citrulline zwitterion [PMID 14638548]
   occurs in: cytosol [PMID 10691782, PMID 14638548]
   part of: positive regulation of nitric-oxide synthase activity [PMID 14638548, PMID 19917889]; positive regulation of nitric oxide-cGMP mediated signal transduction [PMID 14638548, PMID 19917889]

3. protein serine/threonine kinase activity, enabled by Pdpk1 [mutant phenotype: PMID 19549840]
   ATP(4-) + Akt1 => ADP(3-) [PMID 19549840]
   part of: activation of protein kinase B activity
   provides input for step 5 (Hsp90aa1 enzyme-substrate adaptor activity)

4. calmodulin binding, enabled by Nos3 [sequence orthology: PMID 9188442]
   occurs in: caveola (part of plasma membrane) [PMID 9188442]
   part of: positive regulation of nitric-oxide synthase activity [PMID 9188442]
   small-molecule regulator: calcium cation
   directly negatively regulates (-) step 10 (Cav1 nitric-oxide synthase inhibitor activity)
   provides input for step 5 (Hsp90aa1 enzyme-substrate adaptor activity)

5. enzyme-substrate adaptor activity, enabled by Hsp90aa1 [direct assay: PMID 19487814]
   occurs in: caveola (part of plasma membrane) [PMID 19487814]
   part of: positive regulation of nitric-oxide synthase activity [PMID 11425855]
   directly positively regulates (+) step 6 (Akt1 protein serine/threonine kinase activity)

6. protein serine/threonine kinase activity, enabled by Akt1 [sequence orthology: PMID 11425855]
   ATP(4-) + Nos3 => ADP(3-) [PMID 11425855]
   part of: positive regulation of nitric-oxide synthase activity [PMID 11425855]
   directly positively regulates (+) step 12 (Nos3 nitric-oxide synthase activity)

7. glycylpeptide N-tetradecanoyltransferase activity, enabled by Nmt1 [mutant phenotype: PMID 15753093]
   input: myristoyl-CoA; Nos3
   occurs in: cytosol
   part of: positive regulation of nitric-oxide synthase activity [PMID 7682550]
   provides input for step 8 (Zdhhc21 palmitoyltransferase activity)

8. palmitoyltransferase activity, enabled by Zdhhc21 [sequence orthology: PMID 16864653]
   input: palmitoyl-CoA(4-); Nos3 [PMID 16864653]
   occurs in: Golgi membrane [PMID 16864653]
   part of: positive regulation of nitric-oxide synthase activity [PMID 16864653]
   is causally upstream of, positive effect (+) step 9 (Lypla1 palmitoyl-(protein) hydrolase activity); step 10 (Cav1 nitric-oxide synthase inhibitor activity)

9. palmitoyl-(protein) hydrolase activity, enabled by Lypla1 [direct assay: PMID 32233916]
   Nos3 => hexadecanoic acid [PMID 10551886]
   occurs in: cytosol [PMID 22399288]
   part of: positive regulation of nitric-oxide synthase activity [PMID 35965413]
   directly negatively regulates (-) step 10 (Cav1 nitric-oxide synthase inhibitor activity)

10. nitric-oxide synthase inhibitor activity, enabled by Cav1 [direct assay, mutant phenotype: PMID 11100121, PMID 11498544]
   input: Nos3
   occurs in: caveola (part of plasma membrane) [PMID 11100121]
   part of: negative regulation of nitric-oxide synthase activity [PMID 11100121, PMID 11498544, PMID 19487814]

11. tetrahydrobiopterin binding, enabled by Nos3 [direct assay: PMID 18192221, PMID 23649519]
   input: 5,6,7,8-tetrahydrobiopterin
   part of: positive regulation of nitric-oxide synthase activity [PMID 23649519]
   directly positively regulates (+) step 12 (Nos3 nitric-oxide synthase activity) [direct assay: PMID 23649519]

12. nitric-oxide synthase activity, enabled by Nos3 [direct assay: PMID 19666465]
   dioxygen + L-argininium(1+) + NADPH(4-) => nitric oxide + L-citrulline zwitterion + NADP(3-)
   occurs in: plasma membrane [PMID 16679407]
   part of: nitric oxide biosynthetic process [PMID 19487814]
   small-molecule inhibitor (-): D-erythro-7,8-dihydrobiopterin [PMID 18192221]; N(omega),N'(omega)-dimethyl-L-arginine [PMID 14638548]

13. nitric oxide dioxygenase [NAD(P)H] activity, enabled by Cygb [direct assay: PMID 28393874]
   hydron + nitric oxide + NADPH(4-) + diatomic oxygen => nitrate + NADP(3-)
   occurs in: cytosol
   part of: nitric oxide catabolic process (part of negative regulation of nitric oxide-cGMP mediated signal transduction) [PMID 28393874]

14. superoxide-generating NAD(P)H oxidase activity, enabled by Nos3 [direct assay: PMID 28128438]
   dioxygen + nitric oxide + NADPH(4-) + superoxide => hydron + superoxide + NADP(3-) + peroxynitrite
   part of: negative regulation of nitric oxide-cGMP mediated signal transduction [PMID 18192221]

Gene products: Akt1, Cav1, Cygb, Ddah1, Hsp90aa1, Lypla1, Nmt1, Nos3, Pdpk1, Spr, Zdhhc21